Entry mechanism and life cycle of SARS-CoV-2 in host cells
The dual impact of ACE2 in COVID-19 and ironical actions in geriatrics and pediatrics with possible therapeutic solutions. Tapan Behl, et al. Life Sci. 2020 Sep 15;257:118075-118075. PMC7347488, F2

Entry mechanism and life cycle of SARS-CoV-2 in host cells. The glycoprotein spikes of the virus bind to its receptor human angiotensin converting enzyme (ACE2), through receptor-binding domain (RBD), proteolytically activated by human proteases, and enters the cell through endosomal pathway. This is followed by uncovering of viral RNA in the cytoplasm and translation of ORF1a and ORF1ab to produce pp1a and pp1ab polyproteins. These proteins are cleaved by RTC proteases, which facilitate the production of full length (−) RNA copies and serve as templates for full length (+) RNA genomes. A set of sub-genomic RNAs (sgRNAs) is produced via fragmented transcription, having numerous open reading frames (ORFs), where only the closest (5′ end) is translated. The nucleocaspids are mustered in the cytoplasm, after the production of viral structural proteins. This is followed by budding in the lumen of intermediate compartment of endoplasmic reticulum (ER) and golgi apparatus (ERGIC). This is followed by exocytosis mediated release of virion from the infected cell.
